Candidate Homo sapiens genes, from OCR of the figure and alias matching: TDP1, SSB, IMPACT

Caption: Mode of action of dual topoisomerase inhibition and PARP inhibition. The schematic representation shows the proposed targets of PARPi and topoisomerase inhibitors. PARP is involved in different DNA repair pathways, including BER and HR. Here, PARP contributes to the detection of lesions and the initialization of repair. Combining PARPi with P8-D6 causes an increase in genomic instability. P8-D6 stabilizes the topoisomerase I and II-DNA covalent complex, thereby leading to an increase of DNA damage in the form of SSBs and DSBs. By SSB repair, if DNA repair functions via TDP1 and PARP, the cell survives. Inhibition of PARP and/or TDP1 results in the accumulation of SSBs and DSBs, which can be repaired by HR. Moreover, the inhibition of Topo II generates DSB. If there is an HR deficiency, cells cannot be repaired via the HR pathway and go into induced apoptosis.
Paper: Combined PARP and Dual Topoisomerase Inhibition Potentiates Genome Instability and Cell Death in Ovarian Cancer. Inken Flörkemeier, et al. Int J Mol Sci. 2022 Sep;23(18):10503. PMC9505822, F1
Pathway figure: Combined PARP and Dual Topoisomerase Inhibition Potentiates Genome Instability and Cell Death in Ovarian Cancer
